gylR regulon
Streptomyces coelicolor A3(2), Abasy Atlas

Regulator gene: SCO1658

Repressed targets (2):
- glpF (SCO1659), glycerol uptake facilitator protein: weak evidence
- gylR (SCO1658), glycerol operon regulatory protein: weak evidence

Targets with no stated sign (3):
- glpK2 (SCO1660), glycerol kinase: weak evidence
- SCO1661, glycerol-3-phosphate dehydrogenase: weak evidence
- SCO1662, hypothetical protein: weak evidence
